Organism: Homo sapiens
Source: Surfaceome, subclasses

Members (3):
ROBO1, ROBO2, ROBO3

Category: IG;OtherROBO